Relations of Homo sapiens SPEF1 in Comparative Toxicogenomics Database, through Pathway Commons

SPEF1 is affected by N-Nitrosopyrrolidine [PMID 32234424]; aflatoxin B1 [PMID 30157460]; aristolochic acid A [PMID 33212167]; benzo[a]pyrene [PMID 27901495]; bisphenol A [PMID 32028606, 38074096]; cisplatin [PMID 27392435]; pentanal [PMID 26079696]; sodium arsenite [PMID 25879800]; trichostatin A [PMID 28542535]; valproic acid [PMID 29154799]; versicolorin A [PMID 32106047].